Pathway: oxylipin biosynthesis
Organism: Solanum tuberosum (Potato)

Class: Lipid metabolism

Member: Linoleate 9S-lipoxygenase 1, gene LOX1.1, UniProt P37831, EC 1.13.11.58
  (9Z,12Z)-octadecadienoate + O2 = (9S)-hydroperoxy-(10E,12Z)-octadecadienoate [RHEA:30291]
  Cofactors: Fe cation
  Location: Cytoplasm
  Evidence for the pathway: by sequence model
Member: Linoleate 9S-lipoxygenase 2, gene LOX1.2, UniProt O24379, EC 1.13.11.58
  (9Z,12Z)-octadecadienoate + O2 = (9S)-hydroperoxy-(10E,12Z)-octadecadienoate [RHEA:30291] PMID:8702864
  Cofactors: Fe cation
  Location: Cytoplasm
  Evidence for the pathway: by sequence model
Member: Probable linoleate 9S-lipoxygenase 3, gene LOX1.3, UniProt Q43189, EC 1.13.11.58
  (9Z,12Z)-octadecadienoate + O2 = (9S)-hydroperoxy-(10E,12Z)-octadecadienoate [RHEA:30291]
  Cofactors: Fe cation
  Location: Cytoplasm
  Evidence for the pathway: by sequence model
Member: Probable linoleate 9S-lipoxygenase 4, gene LOX1.4, UniProt Q43190, EC 1.13.11.58
  (9Z,12Z)-octadecadienoate + O2 = (9S)-hydroperoxy-(10E,12Z)-octadecadienoate [RHEA:30291]
  Cofactors: Fe cation
  Location: Cytoplasm
  Function: Plant lipoxygenases may be involved in a number of diverse aspects of plant physiology including growth and development, pest resistance, and senescence or responses to wounding. Catalyzes the hydroperoxidation of lipids containing a cis,cis-1,4-pentadiene structure.
  Evidence for the pathway: by sequence model
Member: Probable linoleate 9S-lipoxygenase 5, gene LOX1.5, UniProt Q43191, EC 1.13.11.58
  (9Z,12Z)-octadecadienoate + O2 = (9S)-hydroperoxy-(10E,12Z)-octadecadienoate [RHEA:30291]
  Cofactors: Fe cation
  Location: Cytoplasm
  Evidence for the pathway: by sequence model
Member: Linoleate 9S-lipoxygenase 6, gene LOX1.6, UniProt Q41238, EC 1.13.11.58
  (9Z,12Z)-octadecadienoate + O2 = (9S)-hydroperoxy-(10E,12Z)-octadecadienoate [RHEA:30291] PMID:19037675, PMID:8029354
  Cofactors: Fe cation
  Location: Cytoplasm
  Function: Plant lipoxygenases may be involved in a number of diverse aspects of plant physiology including growth and development, pest resistance, and senescence or responses to wounding. Catalyzes the hydroperoxidation of lipids containing a cis,cis-1,4-pentadiene structure. Linoleic and linolenic acids are the preferred substrates, but is also active with arachidonic acid. The products are almost exclusively the S enantiomers.
  Evidence for the pathway: by sequence model
Member: Probable linoleate 9S-lipoxygenase 7, gene LOX1.7, UniProt O22507, EC 1.13.11.58
  (9Z,12Z)-octadecadienoate + O2 = (9S)-hydroperoxy-(10E,12Z)-octadecadienoate [RHEA:30291]
  Cofactors: Fe cation
  Location: Cytoplasm
  Function: Plant lipoxygenases may be involved in a number of diverse aspects of plant physiology including growth and development, pest resistance, and senescence or responses to wounding. Catalyzes the hydroperoxidation of lipids containing a cis,cis-1,4-pentadiene structure.
  Evidence for the pathway: by sequence model
Member: Probable linoleate 9S-lipoxygenase 8, gene LOX1.8, UniProt O22508, EC 1.13.11.58
  (9Z,12Z)-octadecadienoate + O2 = (9S)-hydroperoxy-(10E,12Z)-octadecadienoate [RHEA:30291]
  Cofactors: Fe cation
  Location: Cytoplasm
  Evidence for the pathway: by sequence model
Member: Linoleate 13S-lipoxygenase 2-1, chloroplastic, gene LOX2.1, UniProt O24370, EC 1.13.11.12
  (9Z,12Z)-octadecadienoate + O2 => (13S)-hydroperoxy-(9Z,11E)-octadecadienoate [RHEA:22780] PMID:11675388, PMID:8702864
  (9Z,12Z,15Z)-octadecatrienoate + O2 => (13S)-hydroperoxy-(9Z,11E,15Z)-octadecatrienoate [RHEA:34495] PMID:11675388, PMID:8702864
  Cofactors: Fe cation
  Location: Plastid, chloroplast stroma. Plastid, chloroplast thylakoid
  Evidence for the pathway: experimental (PMID:11675388, PMID:8702864)
Member: Linoleate 13S-lipoxygenase 3-1, chloroplastic, gene LOX3.1, UniProt O24371, EC 1.13.11.12
  (9Z,12Z)-octadecadienoate + O2 = (13S)-hydroperoxy-(9Z,11E)-octadecadienoate [RHEA:22780] PMID:8702864
  (9Z,12Z,15Z)-octadecatrienoate + O2 = (13S)-hydroperoxy-(9Z,11E,15Z)-octadecatrienoate [RHEA:34495] PMID:8702864
  Cofactors: Fe cation
  Location: Plastid, chloroplast stroma. Plastid, chloroplast thylakoid
  Evidence for the pathway: by sequence model
